Organism: Homo sapiens

Regulation collected from pathway and interaction resources:
1. MAPK3 (Mitogen-activated protein kinase 3) activates [this gene product] [BEL-Large-Corpus, HPRD, HPRD-phos, NetworKIN, PhosphoNetworks, PhosphoPoint, PhosphoSite, RLIMS-P, SIGNOR, iPTMnet, phosphoELM; PMID 11342557, 18212344, 20068231, 17570479, 21526341, 22721717]
2. PRKCA (Protein kinase C alpha type) activates [this gene product] [HPRD, HPRD-phos, PhosphoPoint, PhosphoSite, SIGNOR, iPTMnet, phosphoELM; PMID 11342557, 18212344, 22721717]
3. MAP2K1 (Dual specificity mitogen-activated protein kinase kinase 1) acts on [this gene product] [PhosphoSite; PMID 11342557]
4. PRKACA (cAMP-dependent protein kinase catalytic subunit alpha) acts on [this gene product] [Kinexus, PhosphoSite, iPTMnet; PMID 18298377]
5. Signalling regulators without a cited paper, each acts on [this gene product]: PRKCB, PRKCD, PRKCE, PRKCG [HPRD, PhosphoSite, phosphoELM]
6. Phosphorylation at Ser14 by PRKCA [HPRD, KEA, PhosphoSite, SIGNOR, phosphoELM; PMID 11342557, 22721717]; PRKCB [HPRD, PhosphoSite, phosphoELM]; PRKCG [HPRD, PhosphoSite, phosphoELM]; PRKCD [HPRD, PhosphoSite, phosphoELM]; PRKCE [HPRD, PhosphoSite, phosphoELM]
7. Phosphorylation at Ser24 by MAPK3 [HPRD, PhosphoSite, RLIMS-P, phosphoELM; PMID 21526341]
8. Phosphorylation at Ser27 by MAPK3 [BEL-Large-Corpus, HPRD, KEA, PhosphoSite, SIGNOR, phosphoELM; PMID 11342557, 18212344, 22721717]; MAP2K1 [KEA; PMID 11342557]
9. Phosphorylation at Ser57 by PRKACA [KEA, PhosphoSite; PMID 18298377]
10. Phosphorylation at Thr63 by PRKCA [HPRD, KEA, PhosphoSite, SIGNOR, phosphoELM; PMID 11342557, 18212344, 22721717]; PRKCB [HPRD, PhosphoSite, phosphoELM]; PRKCG [HPRD, PhosphoSite, phosphoELM]; PRKCD [HPRD, PhosphoSite, phosphoELM]; PRKCE [HPRD, PhosphoSite, phosphoELM]
11. Phosphorylation at Thr87 by MAPK3 [BEL-Large-Corpus, HPRD, KEA, PhosphoNetworks, PhosphoSite, SIGNOR, phosphoELM; PMID 11342557, 20068231, 17570479, 22721717]; MAP2K1 [KEA; PMID 11342557]
12. Binding partners, no direction known: [this gene product] [HPRD, Lit-BM-17; PMID 14594798]; MLF2 [HINT, IntAct; PMID 32707033, 23414517, 25036637]; QRICH1 [HINT, HuRI, IntAct; PMID 33961781, 25416956, 32296183]

Intercellular roles and location: intracellular

Target: HSPB8
Identifier: Q9UJY1
Protein name: Heat shock protein beta-8